Pathway figure: Regulation of Ski and SnoN expression by different mechanisms
Paper: Transcriptional cofactors Ski and SnoN are major regulators of the TGF-β/Smad signaling pathway in health and disease. Angeles C. Tecalco-Cruz, et al. Signal Transduct Target Ther. 2018;3:15. PMC5992185, F2
Candidate Homo sapiens genes, from OCR of the figure and alias matching: SKI, SMAD4, SMAD2, HGF, SRF, SMAD3, MIR21, MIR29A, MIR155, MIR17, MIR23A, NODAL, BMP7

Caption: Regulation of Ski and SnoN expression by different mechanisms. Several signaling pathways and factors induce Ski and Skil gene expression; whereas, the TGF-β signaling pathway enhances or inhibits Skil gene expression via Smad2/4 or Smad3/4, respectively. Moreover, some miRNAs control the mRNA levels of these genes. The Ski and SnoN protein levels are also regulated by different signals
